MNXR136491: Carboxylic acid transporter protein homolog

Reaction: PMF [side 1] + lactate [side 1] = PMF [side 2] + lactate [side 2]
Mass and charge balanced. Transport between compartments.

The same reaction in each source database:
- ModelSEED rxn11116 (Carboxylic acid transporter protein homolog; JEN1_1; Transport of (R)-lactate): H+ [outside] + Lactate [outside] = H+ [inside] + Lactate [inside]
- ModelSEED rxn13119 (Transport of (R)-lactate, mitochondrial; Carboxylic acid transporter protein homolog; Transport of (R)-lactate; U132): H+ [inside] + Lactate [inside] = H+ [outside] + Lactate [outside]
